Pathway: tetrahydrofolylpolyglutamate biosynthesis
Organism: Candida albicans (Yeast)

Class: Cofactor biosynthesis

Member: Folylpolyglutamate synthase, gene MET7, UniProt Q9Y893, EC 6.3.2.17
  (6S)-5,6,7,8-tetrahydrofolyl-(gamma-L-Glu)(n) + L-glutamate + ATP = (6S)-5,6,7,8-tetrahydrofolyl-(gamma-L-Glu)(n+1) + ADP + phosphate + H(+) [RHEA:10580]
  Cofactors: a monovalent cation
  Location: Mitochondrion inner membrane. Mitochondrion matrix. Cytoplasm
  Function: Catalyzes conversion of folates to polyglutamate derivatives allowing concentration of folate compounds in the cell and the intracellular retention of these cofactors, which are important substrates for most of the folate-dependent enzymes that are involved in one-carbon transfer reactions involved in purine, pyrimidine and amino acid synthesis.
